Organism: Streptococcus pneumoniae (strain CGSP14)

Member: Elongation factor P, gene efp (SPCG_0429), UniProt B2ILX6
  Location: Cytoplasm
  Function: Involved in peptide bond synthesis. Stimulates efficient translation and peptide-bond synthesis on native or reconstituted 70S ribosomes in vitro. Probably functions indirectly by altering the affinity of the ribosome for aminoacyl-tRNA, thus increasing their reactivity as acceptors for peptidyl transferase.
  Evidence for the pathway: by sequence model

Pathway: polypeptide chain elongation (protein biosynthesis) in Streptococcus pneumoniae (strain CGSP14).
